A KEGG ortholog group

[Reactions catalysed]
  Maltose + Orthophosphate <=> D-Glucose + beta-D-Glucose 1-phosphate (R01555)

[Pathways]
  Starch and sucrose metabolism (map00500)
  Metabolic pathways (map01100)

[Functional classification]
  Enzymes > 2. Transferases > 2.4  Glycosyltransferases > 2.4.1  Hexosyltransferases > 2.4.1.8  this ortholog

This ortholog is maltose phosphorylase.
KEGG ortholog K00691
Symbol: mapA
EC: 2.4.1.8

[Genes in model organisms]
  Bacillus subtilis subsp. subtilis 168: yvdK

[Cross-references]
  COG: COG1554
  GO: 0050082
  CAZy: GH65

[References]
  Gopal S et al. Maltose and maltodextrin utilization by Listeria monocytogenes depend on an inducible ABC transporter which is repressed by glucose. PLoS One 5:e10349 (2010) doi:10.1371/journal.pone.0010349
